A drug

Properties
Formula: C6476H10034N1720O2031S46
Exact mass: 145866.1905
Mol weight: 145956.34
Type: Peptide Monoclonal antibody
Sequence: (Heavy chain) QVQLVQSGAE VKKPGASVKV SCKASGYIFT SSIMHWVRQA PGQGLEWIGY IKPYNDGTKY NEKFKGRATL TSDRSTSTAY MELSSLRSED TAVYYCAREG GNDYYDTMDY WGQGTLVTVS SASTKGPSVF PLAPSSKSTS GGTAALGCLV KDYFPEPVTV SWNSGALTSG VHTFPAVLQS SGLYSLSSVV TVPSSSLGTQ TYICNVNHKP SNTKVDKKVE PKSCDKTHTC PPCPAPELLG GPSVFLFPPK PKDTLMISRT PEVTCVVVDV SHEDPEVKFN WYVDGVEVHN AKTKPREEQY NSTYRVVSVL TVLHQDWLNG KEYKCKVSNK ALPAPIEKTI SKAKGQPREP QVYTLPPSRD ELTKNQVSLT CLVKGFYPSD IAVEWESNGQ PENNYKTTPP VLDSDGSFFL YSKLTVDKSR WQQGNVFSCS VMHEALHNHY TQKSLCLSPG (Light chain) DIQMTQSPSS LSASVGDRVT ITCRASQDIN SYLSWFQQKP GKAPKTLIYR VNRLVDGVPS RFSGSGSGND YTLTISSLQP EDFATYYCLQ YDAFPYTFGQ GTKVEIKRTV AAPSVFIFPP SDEQLKSGTA SVVCLLNNFY PREAKVQWKV DNALQSGNSQ ESVTEQDSKD STYSLSSTLT LSKADYEKHK VYACEVTHQG LSSPVTKSFN RGEC (Disulfide bridge: H22-H96, H148-H204, H224-L214, H230-H'230, H233-H'233, H265-H325, H371-H429, H'22-H'96, H'148-H'204, H'224-L'214, H'265-H'325, H'371-H'429, L23-L88, L134-L194, L'23-L'88, L'134-L'194)

Efficacy
Antineoplastiv, Anti-IL3 receptor antibody

Targets
IL3RA (CD123)

Pathways of the targets
Cytokine-cytokine receptor interaction (hsa04060)
PI3K-Akt signaling pathway (hsa04151)
JAK-STAT signaling pathway (hsa04630)
Hematopoietic cell lineage (hsa04640)
Pathways in cancer (hsa05200)

The drug described above: Pivekimab (USAN)
KEGG drug D12307

Classification
Target-based classification of drugs > Cytokines and receptors > Cytokine receptors > Interleukin receptors > IL3RA (CD123)

Cross-references
CAS: 2234335-84-1
PubChem: 497620720
